EC 2.5.1.116: homogentisate geranylgeranyltransferase

Reaction catalysed:
- homogentisate + (2E,6E,10E)-geranylgeranyl diphosphate + H(+) = 6-geranylgeranyl-2-methylbenzene-1,4-diol + CO2 + diphosphate
Other names: HGGT
Comments:
- Involved in the biosynthesis of the vitamin E, tocotrienols.
- While the enzyme from the bacterium Synechocystis PCC 6803 has higher activity with phytyl diphosphate (EC 2.5.1.115) the enzymes from barley, rice and wheat have only a low activity with that substrate.
Class: Transferases (EC 2.-.-.-) > Transferring alkyl or aryl groups, other than methyl groups (EC 2.5.-.-) > Transferring alkyl or aryl groups, other than methyl groups (EC 2.5.1.-)
Rhea reactions: homogentisate + (2E,6E,10E)-geranylgeranyl diphosphate + H(+) = 6-geranylgeranyl-2-methylbenzene-1,4-diol + CO2 + diphosphate (RHEA:38003)
Pathways recorded on its proteins:
- Cofactor biosynthesis; tocopherol biosynthesis (3)

Swiss-Prot proteins (3 in 3 organisms):
- Hordeum vulgare (Barley): HGGT (Q7XB14)
- Oryza sativa subsp. japonica (Rice): HGGT (Q0DAK7)
- Triticum aestivum (Wheat): HGGT (Q7XB13)
